Relations of Homo sapiens RNVU1-32 in Comparative Toxicogenomics Database, through Pathway Commons

RNVU1-32 is affected by S-(1,2-dichlorovinyl)-L-cysteine [PMID 35811015]; lipopolysaccharide [PMID 35811015].